Organism: Homo sapiens
Source: CollecTRI2
Regulator class: other regulator or complex
Content: signed links from curated resources and from text mining of abstracts (ExTRI2); counts in brackets are statements of an increase or a decrease

Activated targets (5):
- HES1 (hes family bHLH transcription factor 1): GOA; PMID 23388056
- DLL4 (delta like canonical Notch ligand 4): GOA; PMID 23388056
- HEY2 (hes related family bHLH transcription factor with YRPW motif 2): GOA; PMID 23388056
- FLT1 (fms related receptor tyrosine kinase 1): GOA; PMID 23388056
- NOTCH4 (notch receptor 4): GOA; PMID 23388056

Repressed targets (4):
- VEGFA (vascular endothelial growth factor A): GOA; PMID 23388056
- MAPK1 (mitogen-activated protein kinase 1): GOA; PMID 23388056
- MAPK3 (mitogen-activated protein kinase 3): GOA; PMID 23388056
- KDR (kinase insert domain receptor): GOA; PMID 23388056

Regulator: PDCD10 (programmed cell death 10)
